# TBC1D3C
Organism: Homo sapiens
Identifier: Q6IPX1
Protein name: TBC1 domain family member 3C

Regulation collected from pathway and interaction resources:
- FOXP3 (Forkhead box protein P3) regulates transcription of TBC1D3C [HTRIdb; PMID 20554955]

Intercellular roles and location: intracellular, plasma membrane